Caption: Enzymes are A) nicotinate phosphoribosyltransferase B) nicotinic acid/nicotinamide mononucleotide adenylyltransferase (Nmnat 1, 2, 3) C) NAD+ synthetase.
Paper: NAD+ metabolism: Bioenergetics, signaling and manipulation for therapy. Yue Yang, et al. Biochim Biophys Acta. ;1864(12):1787-1800. PMC5521000, F3
Pathway figure: NAD+ metabolism: Bioenergetics, signaling and manipulation for therapy
